A drug

Properties:
Formula: C22H29N2O4. Cl
Exact mass: 420.1816
Mol weight: 420.9297

Efficacy:
Laxative, Opioid receptor antagonist

Targets:
OPRM1

Class:
Analgesic
DG01586  Opioid receptor antagonist

Name of this drug: Methylsamidorphan chloride (USAN/INN)
KEGG drug D10648

Classification:
Drug groups > Analgesic > DG01586  Opioid receptor antagonist > DG01830  Methylsamidorphan
Target-based classification of drugs > G Protein-coupled receptors > Rhodopsin family > Opioid > OPRM1

Comment:
Opioid induced constipation
Chemical structure group: DG01830

Cross-references:
CAS: 1118885-67-8
PubChem: 254741609
